Curated chemical-gene interactions, Comparative Toxicogenomics Database
Organism: Rattus norvegicus

Interactions in context:
- eupatilin inhibits the reaction [[potassium oxonate co-treated with the compound] results in decreased expression of ABCG2 protein] (PMID 38052408)
- [potassium oxonate co-treated with the compound] results in decreased expression of ABCG2 protein (PMID 38052408)
- [XDH protein co-treated with the compound] inhibits the reaction [Glucosamine results in increased expression of B3GAT3 mRNA] (PMID 11801247)
- [XDH protein co-treated with the compound] inhibits the reaction [Glucose results in increased expression of B3GAT3 mRNA] (PMID 11801247)
- Allopurinol inhibits the reaction [[potassium oxonate co-treated with the compound] results in increased secretion of IL1B protein] (PMID 38052408)
- eupatilin inhibits the reaction [[potassium oxonate co-treated with the compound] results in increased secretion of IL1B protein] (PMID 38052408)
- [potassium oxonate co-treated with the compound] results in increased secretion of IL1B protein (PMID 38052408)
- Allopurinol inhibits the reaction [[potassium oxonate co-treated with the compound] results in increased secretion of IL6 protein] (PMID 38052408)
- eupatilin inhibits the reaction [[potassium oxonate co-treated with the compound] results in increased secretion of IL6 protein] (PMID 38052408)
- [potassium oxonate co-treated with the compound] results in increased secretion of IL6 protein (PMID 38052408)
- eupatilin inhibits the reaction [[potassium oxonate co-treated with the compound] results in increased expression of SLC2A12 protein] (PMID 38052408)
- [potassium oxonate co-treated with the compound] results in increased expression of SLC2A12 protein (PMID 38052408)
- eupatilin inhibits the reaction [[potassium oxonate co-treated with the compound] results in increased expression of SLC2A9 protein] (PMID 38052408)
- [potassium oxonate co-treated with the compound] results in increased expression of SLC2A9 protein (PMID 38052408)
- [XDH protein co-treated with the compound] inhibits the reaction [Glucosamine results in increased abundance of Proteoglycans] (PMID 11801247)
- [XDH protein co-treated with the compound] inhibits the reaction [Glucose results in increased abundance of Proteoglycans] (PMID 11801247)

Effects on cell and tissue processes:
- Allopurinol inhibits the reaction [[potassium oxonate co-treated with the compound] results in increased adenosine deaminase activity], in Liver, Blood, Serum (PMID 38052408)
- eupatilin inhibits the reaction [[potassium oxonate co-treated with the compound] results in increased adenosine deaminase activity], in Liver, Blood, Serum (PMID 38052408)
- [potassium oxonate co-treated with the compound] results in increased adenosine deaminase activity, in Liver, Blood, Serum (PMID 38052408)
- [[potassium oxonate co-treated with the compound] results in increased adenosine deaminase activity] which results in increased urate biosynthetic process, in Liver, Blood, Serum (PMID 38052408)
- Allopurinol inhibits the reaction [[potassium oxonate co-treated with the compound] results in decreased catalase activity], in Kidney (PMID 38052408)
- eupatilin inhibits the reaction [[potassium oxonate co-treated with the compound] results in decreased catalase activity], in Kidney (PMID 38052408)
- [potassium oxonate co-treated with the compound] results in decreased catalase activity, in Kidney (PMID 38052408)
- [Aconitine affects hypoxanthine metabolic process] which results in increased abundance of the compound, in Heart (PMID 33236894)
- [Clay affects hypoxanthine metabolic process] which results in increased abundance of the compound, in Liver (PMID 34517062)
- [colistinmethanesulfonic acid affects hypoxanthine metabolic process] which results in decreased abundance of the compound, in Liver (PMID 35189178)
- [ershiwuwei shanhu affects hypoxanthine metabolic process] which results in increased abundance of the compound, in Liver (PMID 34517062)
- [Indomethacin affects hypoxanthine metabolic process] which results in decreased abundance of the compound, in Kidney (PMID 36868495)
- [Indomethacin affects hypoxanthine metabolic process] which results in increased abundance of the compound, in Serum (PMID 36868495)
- alpha-Tocopherol inhibits the reaction [[the compound co-treated with XDH] results in increased membrane lipid catabolic process], in Gastric Mucosa (PMID 9199886)
- [the compound co-treated with XDH] results in increased membrane lipid catabolic process, in Gastric Mucosa (PMID 9199886)
- Allopurinol inhibits the reaction [[potassium oxonate co-treated with the compound] results in increased negative regulation of glutathione biosynthetic process], in Kidney (PMID 38052408)
- eupatilin inhibits the reaction [[potassium oxonate co-treated with the compound] results in increased negative regulation of glutathione biosynthetic process], in Kidney (PMID 38052408)
- [potassium oxonate co-treated with the compound] results in increased negative regulation of glutathione biosynthetic process, in Kidney (PMID 38052408)
- Allopurinol inhibits the reaction [[potassium oxonate co-treated with the compound] results in increased negative regulation of superoxide dismutase activity], in Kidney (PMID 38052408)
- eupatilin inhibits the reaction [[potassium oxonate co-treated with the compound] results in increased negative regulation of superoxide dismutase activity], in Kidney (PMID 38052408)
- [potassium oxonate co-treated with the compound] results in increased negative regulation of superoxide dismutase activity, in Kidney (PMID 38052408)
- [triptolide affects nucleobase metabolic process] which results in decreased abundance of the compound, in Kidney (PMID 32519852)
- Allopurinol inhibits the reaction [[potassium oxonate co-treated with the compound] results in increased positive regulation of lipid catabolic process], in Kidney (PMID 38052408)
- eupatilin inhibits the reaction [[potassium oxonate co-treated with the compound] results in increased positive regulation of lipid catabolic process], in Kidney (PMID 38052408)
- [potassium oxonate co-treated with the compound] results in increased positive regulation of lipid catabolic process, in Kidney (PMID 38052408)
- Quercetin inhibits the reaction [[[XDH protein co-treated with the compound] results in increased reactive oxygen species biosynthetic process] which affects regulation of membrane permeability], in Pancreas, Acinar Cells, Cells, Cultured (PMID 24593786)
- [XDH protein co-treated with the compound] results in increased reactive oxygen species biosynthetic process, in Pancreas, Acinar Cells, Cells, Cultured (PMID 24593786)
- [[XDH protein co-treated with the compound] results in increased reactive oxygen species biosynthetic process] which affects regulation of membrane permeability, in Pancreas, Acinar Cells, Cells, Cultured (PMID 24593786)
- Quercetin inhibits the reaction [[XDH protein co-treated with the compound] affects regulation of membrane permeability], in Pancreas, Acinar Cells, Cells, Cultured (PMID 24593786)
- [XDH protein co-treated with the compound] affects regulation of membrane permeability, in Pancreas, Acinar Cells, Cells, Cultured (PMID 24593786)
- [Cisplatin affects regulation of metabolic process] which results in decreased abundance of the compound, in Kidney (PMID 31926187)
- [Copper Sulfate affects regulation of metabolic process] which results in decreased abundance of the compound, in Feces (PMID 32027963)
- Allopurinol inhibits the reaction [[potassium oxonate co-treated with the compound] results in increased urate biosynthetic process], in Blood, Serum (PMID 38052408)
- eupatilin inhibits the reaction [[potassium oxonate co-treated with the compound] results in increased urate biosynthetic process], in Blood, Serum (PMID 38052408)
- [potassium oxonate co-treated with the compound] results in increased urate biosynthetic process, in Blood, Serum (PMID 38052408)
- [[potassium oxonate co-treated with the compound] results in increased xanthine oxidase activity] which results in increased urate biosynthetic process, in Liver, Blood, Serum (PMID 38052408)
- Allopurinol inhibits the reaction [[potassium oxonate co-treated with the compound] results in increased xanthine oxidase activity], in Liver, Blood, Serum (PMID 38052408)
- eupatilin inhibits the reaction [[potassium oxonate co-treated with the compound] results in increased xanthine oxidase activity], in Liver, Blood, Serum (PMID 38052408)
- [potassium oxonate co-treated with the compound] results in increased xanthine oxidase activity, in Liver, Blood, Serum (PMID 38052408)

Compound: Hypoxanthine (MeSH D019271)
